Reaction catalysed:
- senecionine + NADPH + O2 = senecionine N-oxide + NADP(+) + H2O
Rhea reactions: senecionine + NADPH + O2 = senecionine N-oxide + NADP(+) + H2O (RHEA:11420)
Cofactors recorded on its proteins: FAD (1)

Swiss-Prot proteins (1 in 1 organisms):
- Tyria jacobaeae (Cinnabar moth): sno1 (Q8MP06)

This is EC 1.14.13.101, senecionine N-oxygenase.
Other names: senecionine monooxygenase (N-oxide-forming)
Class: Oxidoreductases (EC 1.-.-.-) > Acting on paired donors, with incorporation or reduction of molecular oxygen. The oxygen incorporated need not be derived from O2 (EC 1.14.-.-) > With NADH or NADPH as one donor, and incorporation of one atom of oxygen (EC 1.14.13.-)
Comments:
- NADH cannot replace NADPH.
- While pyrrolizidine alkaloids of the senecionine and monocrotaline types are generally good substrates (e.g. senecionine, retrorsine and monocrotaline), the enzyme does not use ester alkaloids lacking an hydroxy group at C-7 (e.g. supinine and phalaenopsine), 1,2-dihydro-alkaloids (e.g. sarracine) or unesterified necine bases (e.g. senkirkine) as substrates.
- Senecionine N-oxide is used by insects as a chemical defense: it is non-toxic, but it is bioactivated to a toxic form by the action of cytochrome P450 oxidase when absorbed by insectivores.
